Curated chemical-gene interactions, Comparative Toxicogenomics Database
Organism: Homo sapiens

The compound results in decreased activity of protein:
- CFTR (PMID 14668136)
- CYP19A1 (PMID 15964185)
- PTGR1 (PMID 25619643)
- UGT1A1 (PMID 15593333)
- UGT1A9 (PMID 32421801)

The compound results in increased expression of protein:
- DDIT3, PPARG, PTGS2 (PMID 21067863)

The compound results in increased phosphorylation of protein:
- EIF2A, EIF2AK3 (PMID 21067863)

The compound results in increased activity of protein:
- CASP8 (PMID 21067863)

The compound results in decreased expression of mRNA:
- CYP19A1 (PMID 15964185)

The compound results in increased cleavage of protein:
- PARP1 (PMID 21067863)

Interactions in context:
- DDIT3 mutant form inhibits the reaction [[the compound co-treated with ciglitazone] results in increased activity of BAX protein] (PMID 21067863)
- [the compound co-treated with ciglitazone] results in increased activity of BAX protein (PMID 21067863)
- DDIT3 mutant form inhibits the reaction [[the compound co-treated with ciglitazone] results in increased cleavage of BID protein] (PMID 21067863)
- [the compound co-treated with ciglitazone] results in increased cleavage of BID protein (PMID 21067863)
- benzyloxycarbonyl-isoleucyl-glutamyl-threonyl-aspartic acid fluoromethyl ketone inhibits the reaction [[the compound co-treated with ciglitazone] results in increased cleavage of CASP3 protein] (PMID 21067863)
- DDIT3 mutant form inhibits the reaction [[the compound co-treated with ciglitazone] results in increased cleavage of CASP3 protein] (PMID 21067863)
- [the compound co-treated with ciglitazone] results in increased cleavage of CASP3 protein (PMID 21067863)
- benzyloxycarbonyl-isoleucyl-glutamyl-threonyl-aspartic acid fluoromethyl ketone inhibits the reaction [ciglitazone promotes the reaction [the compound results in increased activity of CASP8 protein]] (PMID 21067863)
- benzyloxycarbonyl-isoleucyl-glutamyl-threonyl-aspartic acid fluoromethyl ketone inhibits the reaction [the compound promotes the reaction [ciglitazone results in increased activity of CASP8 protein]] (PMID 21067863)
- ciglitazone promotes the reaction [the compound results in increased activity of CASP8 protein] (PMID 21067863)
- DDIT3 mutant form inhibits the reaction [ciglitazone promotes the reaction [the compound results in increased activity of CASP8 protein]] (PMID 21067863)
- DDIT3 mutant form inhibits the reaction [the compound promotes the reaction [ciglitazone results in increased activity of CASP8 protein]] (PMID 21067863)
- the compound promotes the reaction [ciglitazone results in increased activity of CASP8 protein] (PMID 21067863)
- benzyloxycarbonyl-isoleucyl-glutamyl-threonyl-aspartic acid fluoromethyl ketone inhibits the reaction [[the compound co-treated with ciglitazone] results in increased cleavage of CASP9 protein] (PMID 21067863)
- DDIT3 mutant form inhibits the reaction [[the compound co-treated with ciglitazone] results in increased cleavage of CASP9 protein] (PMID 21067863)
- [the compound co-treated with ciglitazone] results in increased cleavage of CASP9 protein (PMID 21067863)
- ciglitazone promotes the reaction [the compound results in increased expression of DDIT3 protein] (PMID 21067863)
- DDIT3 mutant form inhibits the reaction [ciglitazone promotes the reaction [the compound results in increased cleavage of PARP1 protein]] (PMID 21067863)
- DDIT3 mutant form inhibits the reaction [the compound promotes the reaction [ciglitazone results in increased cleavage of PARP1 protein]] (PMID 21067863)
- DDIT3 results in increased susceptibility to [the compound co-treated with ciglitazone] (PMID 21067863)
- the compound promotes the reaction [ciglitazone results in increased expression of DDIT3 protein] (PMID 21067863)
- ciglitazone promotes the reaction [the compound results in increased phosphorylation of EIF2A protein] (PMID 21067863)
- the compound promotes the reaction [ciglitazone results in increased phosphorylation of EIF2A protein] (PMID 21067863)
- ciglitazone promotes the reaction [the compound results in increased phosphorylation of EIF2AK3 protein] (PMID 21067863)
- the compound promotes the reaction [ciglitazone results in increased phosphorylation of EIF2AK3 protein] (PMID 21067863)
- the compound binds to and results in increased activity of GPR35 protein (PMID 20919992)
- [the compound co-treated with NAD] binds to HPGD protein (PMID 25526675)
- E 4031 inhibits the reaction [the compound promotes the reaction [KCNH2 protein results in increased transport of Potassium]] (PMID 12359267)
- the compound promotes the reaction [KCNH2 protein results in increased transport of Potassium] (PMID 12359267)
- the compound promotes the reaction [KCNK10 protein results in increased transport of Potassium] (PMID 16075240)
- the compound promotes the reaction [KCNK2 protein results in increased transport of Potassium] (PMID 16075240)
- the compound promotes the reaction [KCNK4 protein results in increased transport of Potassium] (PMID 16075240)
- the compound inhibits the reaction [Histamine results in increased expression of MUC5AC mRNA] (PMID 17622767)
- the compound inhibits the reaction [Histamine results in increased expression of MUC5AC protein] (PMID 17622767)
- [the compound co-treated with NADP] binds to NMRAL1 protein (PMID 25526675)
- benzyloxycarbonyl-isoleucyl-glutamyl-threonyl-aspartic acid fluoromethyl ketone inhibits the reaction [ciglitazone promotes the reaction [the compound results in increased cleavage of PARP1 protein]] (PMID 21067863)
- benzyloxycarbonyl-isoleucyl-glutamyl-threonyl-aspartic acid fluoromethyl ketone inhibits the reaction [the compound promotes the reaction [ciglitazone results in increased cleavage of PARP1 protein]] (PMID 21067863)
- ciglitazone promotes the reaction [the compound results in increased cleavage of PARP1 protein] (PMID 21067863)
- the compound promotes the reaction [ciglitazone results in increased cleavage of PARP1 protein] (PMID 21067863)
- the compound inhibits the reaction [SLC4A1 protein results in increased transport of Chlorides] (PMID 2511191)
- the compound inhibits the reaction [SLC6A1 protein results in increased uptake of gamma-Aminobutyric Acid] (PMID 15981712)
- the compound inhibits the reaction [UGT1A9 protein results in increased glucuronidation of 4-cresol] (PMID 32421801)

Effects on cell and tissue processes:
- benzyloxycarbonyl-isoleucyl-glutamyl-threonyl-aspartic acid fluoromethyl ketone inhibits the reaction [ciglitazone promotes the reaction [the compound results in increased apoptotic process]], in Lung, Cell Line, Tumor (PMID 21067863)
- benzyloxycarbonyl-isoleucyl-glutamyl-threonyl-aspartic acid fluoromethyl ketone inhibits the reaction [the compound promotes the reaction [ciglitazone results in increased apoptotic process]], in Lung, Cell Line, Tumor (PMID 21067863)
- ciglitazone promotes the reaction [the compound results in increased apoptotic process], in Lung, Cell Line, Tumor (PMID 21067863)
- DDIT3 mutant form inhibits the reaction [ciglitazone promotes the reaction [the compound results in increased apoptotic process]], in Lung, Cell Line, Tumor (PMID 21067863)
- DDIT3 mutant form inhibits the reaction [the compound promotes the reaction [ciglitazone results in increased apoptotic process]], in Lung, Cell Line, Tumor (PMID 21067863)
- the compound promotes the reaction [ciglitazone results in increased apoptotic process], in Lung, Cell Line, Tumor (PMID 21067863)
- the compound results in increased apoptotic process, in Lung, Cell Line, Tumor (PMID 21067863)
- ciglitazone promotes the reaction [the compound results in decreased cell population proliferation], in Lung, Cell Line, Tumor (PMID 21067863)
- the compound promotes the reaction [ciglitazone results in decreased cell population proliferation], in Lung, Cell Line, Tumor (PMID 21067863)
- the compound results in decreased cell population proliferation, in Lung, Cell Line, Tumor (PMID 21067863)
- [the compound results in decreased volume-sensitive chloride channel activity] which results in decreased chloride transmembrane transport, in HEK293 Cells (PMID 29421809)
- the compound results in increased negative regulation of voltage-gated potassium channel activity, in HEK293 Cells (PMID 29421809)
- [the compound results in increased negative regulation of voltage-gated potassium channel activity] which results in decreased outward rectifier potassium channel activity, in HEK293 Cells (PMID 29421809)
- the compound affects regulation of voltage-gated chloride channel activity, in HEK293 Cells (PMID 33512997)
- [the compound affects regulation of voltage-gated chloride channel activity] which results in decreased export of Chlorides, in HEK293 Cells (PMID 33512997)
- [the compound affects regulation of voltage-gated chloride channel activity] which results in decreased voltage-gated channel activity, in HEK293 Cells (PMID 33512997)
- the compound inhibits the reaction [[azaspiracid affects regulation of voltage-gated chloride channel activity] which results in increased export of Chlorides], in HEK293 Cells (PMID 33512997)
- the compound results in decreased volume-sensitive chloride channel activity, in HEK293 Cells (PMID 29421809)

Compound: Niflumic Acid (MeSH D009544)
